pathway: Geraniol degradation

ModelSEED model template for archaea, version 6. Each reaction is followed by the functional roles that bring it into a model.

3-Hydroxy-3-(4-methylpent-3-en-1-yl)glutaryl-CoA <=> H2O + Isohexenyl-glutaconyl-CoA (rxn02496; conditional)
ATP + H2CO3 + Geranoyl-CoA => ADP + Phosphate + H+ + Isohexenyl-glutaconyl-CoA (rxn02497; conditional)
  requires: DNA ligase (ATP) (EC 6.5.1.1)
NADP + Geraniol <=> NADPH + H+ + Geranial (rxn02557; conditional)
H2O + NAD + Geranial <=> NADH + 2 H+ + Geranic acid (rxn07875; conditional)
NADP + Nerol <=> NADPH + H+ + Neral (rxn07872; conditional)
Neral <=> Geranial (rxn07888; gapfilling)
NADP + beta-Citronellol <=> NADPH + H+ + (R)-(+)-Citronellal (rxn07873; conditional)
H2O + NAD + (R)-(+)-Citronellal <=> NADH + 2 H+ + Citronellate (rxn07876; conditional)
ATP + CoA + Citronellate => PPi + AMP + Citronellyl-CoA (rxn07877; conditional)
NADP + (-)-Citronellol <=> NADPH + H+ + (S)-(-)-Citronellal (rxn07874; conditional)
H2O + NAD + (S)-(-)-Citronellal <=> NADH + 2 H+ + Citronellate (rxn07885; conditional)
3-Hydroxy-3-(4-methylpent-3-en-1-yl)glutaryl-CoA <=> Acetate + 7-Methyl-3-oxo-6-octenoyl-CoA (rxn07879; conditional)
  requires: Hydroxymethylglutaryl-CoA lyase (EC 4.1.3.4)
CoA + 7-Methyl-3-oxo-6-octenoyl-CoA <=> Acetyl-CoA + 5-Methylhex-4-enoyl-CoA (rxn07880; conditional)
CoA + 5-Methyl-3-oxo-4-hexenoyl-CoA <=> Acetyl-CoA + H+ + Dimethylacryloyl-CoA (rxn07884; conditional)
FAD + H+ + 5-Methylhex-4-enoyl-CoA <=> FADH2 + (2E)-5-Methylhexa-2,4-dienoyl-CoA (rxn07881; conditional)
H2O + (2E)-5-Methylhexa-2,4-dienoyl-CoA <=> 3-Hydroxy-5-methylhex-4-enoyl-CoA (rxn07882; conditional)
NAD + 3-Hydroxy-5-methylhex-4-enoyl-CoA <=> NADH + H+ + 5-Methyl-3-oxo-4-hexenoyl-CoA (rxn07883; conditional)
CoA + 2 H+ + Geranic acid <=> H2O + trans-Geranyl-CoA (rxn07886; conditional)
trans-Geranyl-CoA <=> Geranoyl-CoA (rxn07887; conditional)